A biochemical reaction

[Equation]
Guanosine + Orthophosphate <=> Guanine + alpha-D-Ribose 1-phosphate

[Compounds]
  Orthophosphate (C00009, H3PO4)
  Guanine (C00242, C5H5N5O)
  Guanosine (C00387, C10H13N5O5)
  alpha-D-Ribose 1-phosphate (C00620, C5H11O8P)

[Substrate-product pairs]
  Guanine / Guanosine (RC00063)

[Pathways]
  Purine metabolism (map00230)
  Metabolic pathways (map01100)
  Nucleotide metabolism (map01232)

[Modules]
  Guanine ribonucleotide degradation, GMP => Urate (M00959)
  Pentose bisphosphate pathway (nucleoside degradation), archaea, nucleoside/NMP => 3-PGA/glycerone phosphate (M00968)

The reaction described above: guanosine:phosphate alpha-D-ribosyltransferase
KEGG reaction R02147

[Enzymes]
  purine-nucleoside phosphorylase (EC 2.4.2.1)
  guanosine phosphorylase (EC 2.4.2.15)

[Orthologs]
  purine-nucleoside phosphorylase (punA, PNP, K03783): human PNP; budding yeast PNP1; E. coli xapA
  purine-nucleoside phosphorylase (deoD, K03784): E. coli deoD
  purine-nucleoside/S-methyl-5'-thioadenosine phosphorylase / adenosine deaminase (LACC1, yfiH, K05810): human LACC1; E. coli yfiH
  purine/pyrimidine-nucleoside phosphorylase (ppnP, K09913): E. coli ppnP
  guanosine phosphorylase (K26211)
  guanosine phosphorylase (K26212)

[Cross-references]
  RHEA: 13236
